Class: enzyme

Members:
- 5-methyltetrahydrofolate-homocysteine methyltransferase: MTR (5-methyltetrahydrofolate-homocysteine methyltransferase)
- methionine adenosyltransferase 2A: MAT2A (methionine adenosyltransferase 2A)

Target family: Methionine turnover